Organism: Homo sapiens

Ligands in cell-cell communication lists:
1. EPHA1 (Ephrin type-A receptor 1): listed by OmniPath ligrecextra
2. EPHA2 (Ephrin type-A receptor 2): listed by OmniPath ligrecextra
3. EPHA4 (Ephrin type-A receptor 4): listed by OmniPath ligrecextra
4. EPHA7 (Ephrin type-A receptor 7): listed by OmniPath ligrecextra
5. EPHA8 (Ephrin type-A receptor 8): listed by OmniPath ligrecextra
6. EPHB1 (Ephrin type-B receptor 1): listed by OmniPath ligrecextra

Receptor: B4DXG7